EC 2.3.1.205: fumigaclavine B O-acetyltransferase (BRENDA)
Reaction: acetyl-CoA + fumigaclavine B = CoA + fumigaclavine A
Class: Transferases > Acyltransferases > Transferring groups other than aminoacyl groups
Synonyms: FgaAT
MetaCyc pathways: fumigaclavine biosynthesis

Protein in Aspergillus fumigatus: easN (Q4WZ64) (gene AFUA_2G18020) [Liu 2009]
Natural substrates and products in Aspergillus fumigatus: acetyl-CoA + fumigaclavine B -> CoA + fumigaclavine A [Liu 2009]
Cofactors in Aspergillus fumigatus: acetyl-CoA [Liu 2009]
Metals and ions in Aspergillus fumigatus: Ca2+ (22% activation at 5 mM) [Liu 2009]; no effects by Na+ and K+ at 5 mM, the acetyl-transfer reaction catalysed by FgaAT is very likely independent of the presence of metal ions [Liu 2009]
KM in Aspergillus fumigatus: the FgaAT reaction apparently follows Michaelis-Menten kinetics [Liu 2009]; 0.122 mM for acetyl-CoA (pH not specified in the publication, 37°C, recombinant His6-tagged enzyme) [Liu 2009]; 0.147 mM for fumigaclavine B (pH not specified in the publication, 37°C, recombinant His6-tagged enzyme) [Liu 2009]
kcat in Aspergillus fumigatus: 0.6 s-1 for acetyl-CoA (pH not specified in the publication, 37°C, recombinant His6-tagged enzyme) [Liu 2009]; 0.6 s-1 for fumigaclavine B (pH not specified in the publication, 37°C, recombinant His6-tagged enzyme) [Liu 2009]
Function in Aspergillus fumigatus: physiological function (FgaAT catalyses the acetylation of fumigaclavine B, the conversion of fumigaclavine B to A, which belong to the ergot alkaloids of the clavine-type) [Liu 2009]
Subunits in Aspergillus fumigatus: monomer (1 * 55000, about, wild-type enzyme, sequence calculation, 1 * 56700, about, His6-tagged enzyme, sequence calculation, 1 * 57000, recombinant His6-tagged enzyme, SDS-PAGE) [Liu 2009]
Molecular weight in Aspergillus fumigatus: 55000 Da (1 * 55000, about, wild-type enzyme, sequence calculation, 1 * 56700, about, His6-tagged enzyme, sequence calculation, 1 * 57000, recombinant His6-tagged enzyme, SDS-PAGE) [Liu 2009]; 56700 Da (1 * 55000, about, wild-type enzyme, sequence calculation, 1 * 56700, about, His6-tagged enzyme, sequence calculation, 1 * 57000, recombinant His6-tagged enzyme, SDS-PAGE) [Liu 2009]; 57000 Da (1 * 55000, about, wild-type enzyme, sequence calculation, 1 * 56700, about, His6-tagged enzyme, sequence calculation, 1 * 57000, recombinant His6-tagged enzyme, SDS-PAGE) [Liu 2009]; 60800 Da (recombinant His6-tagged enzyme, gel filtration) [Liu 2009]
Cloning in Aspergillus fumigatus: gene AFUA_2G18020, DNA and amino acid seqquence determmination and analysis, sequence comparison, expression of His6-tagged FgaAT in Escherichia coli [Liu 2009]
Names used in Aspergillus fumigatus: FgaAT [Liu 2009]

Protein in Aspergillus fumigatus Af293: easN (Q4WZ64) (gene AFUA_2G18020) [Liu 2009]
Natural substrates and products in Aspergillus fumigatus Af293: acetyl-CoA + fumigaclavine B -> CoA + fumigaclavine A [Liu 2009]

References:
[Liu 2009] Liu, X.; Wang, L.; Steffan, N.; Yin, W.; Li, S. Ergot alkaloid biosynthesis in Aspergillus fumigatus: FgaAT catalyses the acetylation of fumigaclavine B (2009), ChemBioChem, 10, 2325-2328.